# Enolase (gene ENO, UniProt Q8DTS9, HMDBP13151); also called 2-phospho-D-glycerate hydro-lyase, 2-phosphoglycerate dehydratase

Organism: Streptococcus mutans UA159
EC: 4.2.1.11
Specific function: Catalyzes the reversible conversion of 2-phosphoglycerate into phosphoenolpyruvate. It is essential for the degradation of carbohydrates via glycolysis (By similarity). Binds plasminogen and human salivary mucin MG2 when expressed on the bacterial cell surface, potentially allowing the bacterium to acquire surface-associated proteolytic activity that may help the dissemination through oral tissues and entrance into the blood stream.
Domains: Enolase_C (PF00113), Enolase_N (PF03952)

## Pathways
Biosynthesis of amino acids (map01230); Biosynthesis of secondary metabolites (map01110); Carbon metabolism (map01200); glycolysis; Glycolysis / Gluconeogenesis (map00010); Methane metabolism (map00680); Microbial metabolism in diverse environments (map01120); RNA degradation (map03018)

## Gene Ontology
Biological process: glycolysis; pathogenesis
Cellular component: cytoplasm; cell wall; phosphopyruvate hydratase complex; extracellular region; cell surface
Molecular function: phosphopyruvate hydratase activity; magnesium ion binding; zymogen binding

## References
PMID 12397186, PMID 15501816